MNXR192355: R06674

Reaction: Prekinamycin (MNXM1106149) = kinamycin D (MNXM1107720)
Not balanced or not checked.
Compounds:
- Prekinamycin (MNXM1106149; seedM:cpd09146), C18H9N2O4, charge -1, SMILES CC1=CC(=O)C2=C3C(=O)C4=CC=CC([O-])=C4C(=O)C3=C(N=N)C2=C1
- kinamycin D (MNXM1107720; chebi:31751), C22H18N2O9, charge 0, SMILES CC(=O)O[C@@H]1C2=C(C3=C(C(=O)C4=C(C=CC=C4O)C3=O)C2=[N+]=[N-])[C@H](O)[C@@H](OC(C)=O)[C@]1(C)O

The same reaction in each source database:
- ModelSEED rxn04509 (R06674): Prekinamycin = Kinamycin D
